Pathway: L-arginine biosynthesis
Organism: Rhodospirillum rubrum (strain ATCC 11170 / ATH 1.1.1 / DSM 467 / LMG 4362 / NCIMB 8255 / S1)

Class: Amino-acid biosynthesis

Sub-pathway: L-arginine from L-ornithine and carbamoyl phosphate
Step 2 of 3: Argininosuccinate synthase, gene argG (Rru_A3751), UniProt Q2RMV0, EC 6.3.4.5
  L-citrulline + L-aspartate + ATP = 2-(N(omega)-L-arginino)succinate + AMP + diphosphate + H(+) [RHEA:10932]
  Location: Cytoplasm
  Evidence for the pathway: by sequence model
Step 3 of 3: Argininosuccinate lyase, gene argH (Rru_A0397), UniProt Q2RXE3, EC 4.3.2.1
  2-(N(omega)-L-arginino)succinate = fumarate + L-arginine [RHEA:24020]
  Location: Cytoplasm
  Evidence for the pathway: by sequence model

Sub-pathway: N(2)-acetyl-L-ornithine from L-glutamate
Step 2 of 4: Acetylglutamate kinase, gene argB (Rru_A3341), UniProt Q2RP10, EC 2.7.2.8
  N-acetyl-L-glutamate + ATP = N-acetyl-L-glutamyl 5-phosphate + ADP [RHEA:14629]
  Location: Cytoplasm
  Function: Catalyzes the ATP-dependent phosphorylation of N-acetyl-L-glutamate.
  Evidence for the pathway: by sequence model
Step 3 of 4: N-acetyl-gamma-glutamyl-phosphate reductase, gene argC (Rru_A2421), UniProt Q2RRM4, EC 1.2.1.38
  N-acetyl-L-glutamate 5-semialdehyde + phosphate + NADP(+) = N-acetyl-L-glutamyl 5-phosphate + NADPH + H(+) [RHEA:21588]
  Location: Cytoplasm
  Function: Catalyzes the NADPH-dependent reduction of N-acetyl-5-glutamyl phosphate to yield N-acetyl-L-glutamate 5-semialdehyde.
  Evidence for the pathway: by sequence model
